Biomass and maintenance functions in Trypanosoma cruzi Dm28c
Subsystem of iIS312, a genome-scale metabolic model of Trypanosoma cruzi Dm28c. It holds 1 reaction.

reaction | equation | compartment | EC | gene rule | PMID
BIOMASS_t_cruzi | 1.241 3-Phospho-D-glycerate + 2.097 Acetyl-CoA + 1.236 2-Oxoglutarate + 0.4281 L-Alanine + 0.2557 L-Arginine + 0.0932 L-Asparagine + 0.1728 L-Aspartate + 35.115 ATP C10H12N5O13P3 + 0.0672 L-Cysteine + 0.397 D-Erythrose 4-phosphate + 0.0565 Ergosterol + 0.428 Glyceraldehyde 3-phosphate + 0.712 Beta D glucose 6 phosphate C6H11O9P + 0.1458 L-Glutamine + 0.2134 L-Glutamate + 0.2297 Glycine + 0.1023 GMP + 33.475 H2O + 0.096 L-Histidine + 0.106 L-Isoleucine + 0.3271 L-Leucine + 0.1184 L-Lysine + 0.0804 L-Methionine + 3.015 NAD+ + 14.405 NADPH + 8.066 Ammonium + 1.785 Oxaloacetate + 0.642 Phosphoenolpyruvate + 0.1049 L-Phenylalanine + 0.2059 L-Proline + 2.994 Pyruvate + 0.445 Alpha-D-Ribose 5-phosphate + 0.3193 L-Serine + 0.2134 L-Threonine + 0.0593 UMP + 0.255 L-Valine → 35.115 ADP C10H12N5O10P2 + 2.852 CO2 + 2.097 CoA + 33.475 H+ + 3.015 NADH + 14.405 NADP+ + 33.475 Phosphate | cytosol | - | - | -